Measured equilibrium constants and enthalpies of enzyme-catalysed reactions
ATP(aq) + L-tyrosine(aq) + tRNA-Tyr(aq) = AMP(aq) + pyrophosphate(aq) + L-tyrosyl-tRNA-Tyr(aq)
  06AIR2 Method: radioactivity.
  - K' 2.91, T 303.15 K, pH 7.4, pMg 1.74, rating A
  - K' 2.46, T 303.15 K, pH 7.4, pMg 1.85, rating A
  - K' 1.07, T 303.15 K, pH 7.4, pMg 2.7, rating A
  - K' 0.91, T 303.15 K, pH 7.4, pMg 3.49, rating A
  - K' 0.98, T 303.15 K, pH 7.4, pMg 3.18, rating A
  - K' 2.69, T 303.15 K, pH 7.4, pMg 1.85, rating A
  - K' 1.21, T 303.15 K, pH 7.4, pMg 2.52, rating A
  - K' 0.96, T 303.15 K, pH 7.4, pMg 3.18, rating A
  - K' 1.31, T 303.15 K, pH 7.4, pMg 2.4, rating A
  - K' 1.09, T 303.15 K, pH 7.4, pMg 2.7, rating A
  - K' 1.56, T 303.15 K, pH 7.4, pMg 2.22, rating A
  - K' 0.96, T 303.15 K, pH 7.4, pMg 2.96, rating A
  - K' 1.8, T 303.15 K, pH 7.4, pMg 2.22, rating A
  - K' 1.35, T 303.15 K, pH 7.4, pMg 2.4, rating A
  - K' 1.09, T 303.15 K, pH 7.4, pMg 2.96, rating A
  - K' 1.99, T 303.15 K, pH 7.4, pMg 2, rating A
  - K' 2.16, T 303.15 K, pH 7.4, pMg 2, rating A
  - K' 0.95, T 303.15 K, pH 7.4, pMg 3.49, rating A

Thermodynamics of the reactions of tyrosine-tRNA ligase (EC 6.1.1.1), NIST TECRDB.